A simplified model of the NRT1.1/AtNPF6.3 calcium-dependent and -independent nitrate signaling pathway
The Calcium Ion Is a Second Messenger in the Nitrate Signaling Pathway of Arabidopsis. Eleodoro Riveras, et al. Plant Physiol. 2015 Oct;169(2):1397-1404. PMC4587466, F5

A simplified model of the NRT1.1/AtNPF6.3 calcium-dependent and -independent nitrate signaling pathway. Nitrate is sensed by NRT1.1/AtNPF6.3 and activates a PLC activity that increases . Increase in activates gene expression of nitrate-responsive genes.

Text mining of the figure suggests these Homo sapiens genes: PLCB4, PLCG1, PLCE1, PLCB1, PLCB3, PLCD4, PLCD3, PLCZ1, PLCG2, PLCB2, NBL1, PLCD1
